MNXR158026: 3 hydroxyacyl CoA dehydrogenase 3 oxo 6Z dodedecenyl CoA

Reaction: S 3 hydroxy 6Z dodedecenyl CoA (MNXM1091775) + NAD(+) (MNXM8) = 3 oxo 6Z dodedecenyl CoA (MNXM1091871) + NADH (MNXM10)
Not balanced or not checked.
Compounds:
- S 3 hydroxy 6Z dodedecenyl CoA (MNXM1091775; biggM:3hdd6coa)
- NAD(+) (MNXM8; chebi:57540), C21H26N7O14P2, charge -1, SMILES NC(=O)C1=CC=C[N+]([C@@H]2O[C@H](COP(=O)([O-])OP(=O)([O-])OC[C@H]3O[C@@H](N4C=NC5=C4N=CN=C5N)[C@H](O)[C@@H]3O)[C@@H](O)[C@H]2O)=C1
- 3 oxo 6Z dodedecenyl CoA (MNXM1091871; biggM:3odd6coa)
- NADH (MNXM10; chebi:57945), C21H27N7O14P2, charge -2, SMILES NC(=O)C1=CN([C@@H]2O[C@H](COP(=O)([O-])OP(=O)([O-])OC[C@H]3O[C@@H](N4C=NC5=C4N=CN=C5N)[C@H](O)[C@@H]3O)[C@@H](O)[C@H]2O)C=CC1

The same reaction in each source database:
- BiGG HACD32i (3 hydroxyacyl CoA dehydrogenase 3 oxo 6Z dodedecenyl CoA): H+ + Nicotinamide adenine dinucleotide - reduced + 3 oxo  6Z  dodedecenyl CoA = Nicotinamide adenine dinucleotide + S  3 hydroxy  6Z  dodedecenyl CoA
